Selenomethionine
Rattus norvegicus, Comparative Toxicogenomics Database, MeSH D012645

Selenomethionine results in increased expression of mRNA:
- Gpx1 (PMID 29454614)

Interactions in context:
- Selenomethionine inhibits the reaction [APP protein results in decreased expression of and results in decreased activity of GPX1 protein] (PMID 17280487)
- Selenomethionine inhibits the reaction [T-2 Toxin results in increased expression of DDIT3 mRNA] (PMID 29454614)
- Selenomethionine inhibits the reaction [T-2 Toxin results in increased expression of DDIT3 protein] (PMID 29454614)
- Selenomethionine inhibits the reaction [T-2 Toxin results in increased phosphorylation of EIF2S1 protein] (PMID 29454614)
- Selenomethionine inhibits the reaction [T-2 Toxin results in increased expression of HSPA5 mRNA] (PMID 29454614)
- Selenomethionine inhibits the reaction [T-2 Toxin results in increased expression of HSPA5 protein] (PMID 29454614)

Effects on cell and tissue processes:
- Selenomethionine inhibits the reaction [T-2 Toxin results in decreased calcium-dependent ATPase activity], in Myocytes, Cardiac, Cells, Cultured (PMID 29454614)
- Selenomethionine inhibits the reaction [T-2 Toxin results in increased cell death], in Myocytes, Cardiac, Cells, Cultured (PMID 29454614)
- Selenomethionine inhibits the reaction [T-2 Toxin results in decreased cell growth], in Myocytes, Cardiac, Cells, Cultured (PMID 29454614)
- Selenomethionine inhibits the reaction [T-2 Toxin results in decreased glutathione biosynthetic process], in Myocytes, Cardiac, Cells, Cultured (PMID 29454614)
- Selenomethionine inhibits the reaction [T-2 Toxin results in increased lipid catabolic process], in Myocytes, Cardiac, Cells, Cultured (PMID 29454614)
- Selenomethionine inhibits the reaction [T-2 Toxin results in increased reactive oxygen species biosynthetic process], in Myocytes, Cardiac, Cells, Cultured (PMID 29454614)
- Selenomethionine inhibits the reaction [T-2 Toxin results in decreased superoxide dismutase activity], in Myocytes, Cardiac, Cells, Cultured (PMID 29454614)
